A drug

Properties:
  Formula: C6288H9700N1680O1996S40
  Exact mass: 141961.7996
  Mol weight: 142049.03
  Type: Peptide Monoclonal antibody
  Sequence: (Heavy chain) QVQLVESGGG LVQPGGSLRL SCAASGFTFS SYDMNWVRQA PGKGLEWVSS IYNDASNTAY SDSVKGRFTI SRDNSKNTLY LQMNSLRAED TAVYYCAKVG FSGTYYSESW GQGTLVTVSS ASTKGPSVFP LAPSSKSTSG GTAALGCLVK DYFPEPVTVS WNSGALTSGV HTFPAVLQSS GLYSLSSVVT VPSSSLGTQT YICNVNHKPS NTKVDKKVEP KSCDKTHTCP PCPAPELLGG PSVFLFPPKP KDTLMISRTP EVTCVVVDVS HEDPEVKFNW YVDGVEVHNA KTKPREEQYQ STYRVVSVLT VLHQDWLNGK EYKCKVSNKA LPAPIEKTIS KAKGQPREPQ VYTLPPSRDE LTKNQVSLTC LVKGFYPSDI AVEWESNGQP ENNYKTTPPV LDSDGSFFLY SKLTVDKSRW QQGNVFSCSV MHEALHNHYT QKSLSLSPGK (Light chain) SYELTQPSSV SVALGQTARI TCQGGYYAHW YQQKPGQAPV LVIYGQNNRP SGIPERFSGS GAGNTATLTI SRAQAEDEAD YYCQSGSSSS NAVFGGGTKL TVLGQPKAAP SVTLFPPSSE ELQANKATLV CLISDFYPGA VTVAWKADSS PVKAGVETTT PSKQSNNKYA ASSYLSLTPE QWKSHRSYSC QVTHEGSTVE KTVAPTECS (Disulfide bridge: H22-H96, H147-H203,H223-L208, H229-H'229, H232-H'232, H264-H324, H370-H428, H'22-H'96, H'147-H'203, H'223-L'208, H'264-H'324, H'370-H'428, L22-L83, L131-L190, L'22-L'83, L'131-L'190)

Efficacy:
  Anti-inflammatory, Anti-IL-22 receptor antibody

Targets:
  IL22RA1

Pathways of the targets:
  Cytokine-cytokine receptor interaction (hsa04060)
  JAK-STAT signaling pathway (hsa04630)

This drug is Temtokibart (USAN/INN).
KEGG drug D12824

Classification:
  Target-based classification of drugs > Signaling molecules and receptors > Cytokine receptors > Interleukin receptors > IL22RA1

Comment:
  Treatment of moderate to severe atopic dermatitis

Cross-references:
  CAS: 2639874-57-8
  PubChem: 497621237
